A drug

## Properties
Formula: C13H21NO3. HCl
Exact mass: 275.1288
Mol weight: 275.77

## Efficacy
Antiasthmatic, Bronchodilator, beta2-Adrenergic receptor agonist

## Targets
ADRB2

## Pathways of the targets
Calcium signaling pathway (hsa04020)
cAMP signaling pathway (hsa04024)
Neuroactive ligand-receptor interaction (hsa04080)

## Interactions
Drug interaction

## Class
Cardiovascular agent
DG01456  Adrenergic receptor agonist
DG01455  beta-Adrenergic receptor agonist
DG01452  beta2-Adrenergic receptor agonist

The drug described above: Levalbuterol hydrochloride (USP)
KEGG drug D02281
Also called: Xopenex (TN)

## Products
LEVALBUTEROL (A-S Medication Solutions), LEVALBUTEROL (Amneal Pharmaceuticals of New York LLC), LEVALBUTEROL (Aurobindo Pharma Limited), LEVALBUTEROL (Aurobindo Pharma Limited), LEVALBUTEROL (Bryant Ranch Prepack), LEVALBUTEROL (Bryant Ranch Prepack), LEVALBUTEROL (Bryant Ranch Prepack), LEVALBUTEROL (Burel Pharmaceuticals), LEVALBUTEROL (Luoxin Aurovitas Pharma (Chengdu)), LEVALBUTEROL (Mylan Pharmaceuticals), LEVALBUTEROL (Mylan Pharmaceuticals), LEVALBUTEROL (Proficient Rx LP), LEVALBUTEROL (Redpharm Drug), LEVALBUTEROL (Redpharm Drug), LEVALBUTEROL (Ritedose Pharmaceuticals), LEVALBUTEROL (Teva Pharmaceuticals USA), LEVALBUTEROL INHALATION SOLUTION (Sun Pharmaceutical Industries)

## Classification
USP drug classification > Respiratory Tract/Pulmonary Agents > Bronchodilators, Sympathomimetic > Levalbuterol
Drug groups > Cardiovascular agent > DG01456  Adrenergic receptor agonist > DG01455  beta-Adrenergic receptor agonist > DG01452  beta2-Adrenergic receptor agonist > DG01235  Levalbuterol
Target-based classification of drugs > G Protein-coupled receptors > Rhodopsin family > Adrenaline > ADRB2

## Comment
Phenethylamine derivative
Chemical structure group: DG01235
Product (DG01235): D02281<US> D04703<US>

## Cross-references
CAS: 50293-90-8
PubChem: 7849340
LigandBox: D02281
